Candidate Homo sapiens genes, from OCR of the figure and alias matching: CX3CL1, TREM2, TYROBP, MICE, PTGS2, CCL5, FAS, SYK, SNCA, GABBR2, MMP9, IRAK3, CD80, MYD88, CYBB, BIRC3, ACVR2B, GABRD, IFNG, SAMD9L, HMGB1, IL18, TNF, WNT1, IL1R1, TICAM2, TIRAP, IDE, HMOX1, RET, FZD1, GSK3B, TBK1, IRF3, GJB1, CTNNB1, CCL2, GDNF, BCL2, NTF3, IL6, IL4, CFLAR, CD40, PYCARD, CASP1, CX3CR1, TH

Caption: Neuroinflammation signaling pathway activity and member DEGs from mThy1-α-synuclein overexpression at 10 months. Observed DEGs at 10 months were submitted to Qiagen’s Ingenuity Pathway Analysis (IPA) for core analysis and enrichment of canonical pathways. Identified DEGs determining enrichment of this pathway are plotted on the dot plot with significance levels based on a −log10(adjusted p-value) while the x-axis represents the observed log2 fold change. Measured DEGs within the pathway are outlined in purple and colored either red for up-regulated or green for down-regulated. IPA leverages observed changes to calculate a Z-score useful for predicting activation (orange) or inhibition (blue) within the pathway. Yellow interactions represent inconsistent downstream measurements when considering the calculated prediction while any gray interactions could not be predicted
Paper: Deciphering motor dysfunction and microglial activation in mThy1-α-synuclein mice: a comprehensive study of behavioral, gene expression, and methylation changes. Brett A. McGregor, et al. Front Mol Neurosci. 2025;18(NA). PMC11865073, F5
Pathway figure: Neuroinflammation signaling pathway activity and member DEGs from mThy1-Alpha-synuclein overexpression at 10 months
